Reaction: 1,2-Diacyl-sn-glycerol(20:5(5Z,8Z,11Z,14Z,17Z)/20:5(5Z,8Z,11Z,14Z,17Z)) (MNXM1091561) + Phosphatidylethanolamine(22:6(4Z,7Z,10Z,13Z,16Z,19Z)/22:6(4Z,7Z,10Z,13Z,16Z,19Z)) (MNXM1093910) = 1-22:6(4Z,7Z,10Z,13Z,16Z,19Z)-2-lysophosphatidylethanolamine (MNXM1091658) + Triacylglycerol (20:5(5Z,8Z,11Z,14Z,17Z)/20:5(5Z,8Z,11Z,14Z,17Z)/22:6(4Z,7Z,10Z,13Z,16Z,19Z)) (MNXM1094233)
Not balanced or not checked.
Compounds:
- 1,2-Diacyl-sn-glycerol(20:5(5Z,8Z,11Z,14Z,17Z)/20:5(5Z,8Z,11Z,14Z,17Z)) (MNXM1091561; biggM:12dgr205n3)
- Phosphatidylethanolamine(22:6(4Z,7Z,10Z,13Z,16Z,19Z)/22:6(4Z,7Z,10Z,13Z,16Z,19Z)) (MNXM1093910; biggM:pe226n3)
- 1-22:6(4Z,7Z,10Z,13Z,16Z,19Z)-2-lysophosphatidylethanolamine (MNXM1091658; biggM:1agpe226)
- Triacylglycerol (20:5(5Z,8Z,11Z,14Z,17Z)/20:5(5Z,8Z,11Z,14Z,17Z)/22:6(4Z,7Z,10Z,13Z,16Z,19Z)) (MNXM1094233; biggM:tag205n3205n3226n3)

The same reaction in each source database:
- BiGG: 1-22:6(4Z,7Z,10Z,13Z,16Z,19Z)-2-lysophosphatidylethanolamine + Triacylglycerol (20:5(5Z,8Z,11Z,14Z,17Z)/20:5(5Z,8Z,11Z,14Z,17Z)/22:6(4Z,7Z,10Z,13Z,16Z,19Z)) = 1,2-Diacyl-sn-glycerol(20:5(5Z,8Z,11Z,14Z,17Z)/20:5(5Z,8Z,11Z,14Z,17Z)) + Phosphatidylethanolamine(22:6(4Z,7Z,10Z,13Z,16Z,19Z)/22:6(4Z,7Z,10Z,13Z,16Z,19Z))

Names: Phospholipid: diacylglycerol acyltransferase (20:5(5Z,8Z,11Z,14Z,17Z)/20:5(5Z,8Z,11Z,14Z,17Z)/22:6(4Z,7Z,10Z,13Z,16Z,19Z))

Source identifiers: BiGG PLDAGAT_EPA_EPA_DHA_PE_15_c
MetaNetX MNXR161113
